MNXR168796: reaction in the MetaNetX namespace

Reaction: 2 Fe(II)-[cytochrome b5] + (11E)-octadecenoyl-CoA + O2 = 2 Fe(III)-[cytochrome b5] + (11E,13Z)-octadecadienoyl-CoA + 2 H2O
Not balanced or not checked.
Compounds:
- Fe(II)-[cytochrome b5] (MNXM1090125; rheaG:10438)
- (11E)-octadecenoyl-CoA (MNXM145645; chebi:74296), C39H64N7O17P3S, charge -4, SMILES CCCCCC/C=C/CCCCCCCCCC(=O)SCCNC(=O)CCNC(=O)[C@H](O)C(C)(C)COP(=O)([O-])OP(=O)([O-])OC[C@H]1O[C@@H](N2C=NC3=C2N=CN=C3N)[C@H](O)[C@@H]1OP(=O)([O-])[O-]
- O2 (MNXM735438; chebi:15379), O2, charge 0, SMILES O=O
- Fe(III)-[cytochrome b5] (MNXM1090126; rheaG:10439)
- (11E,13Z)-octadecadienoyl-CoA (MNXM146657; chebi:85650), C39H62N7O17P3S, charge -4, SMILES CCCC/C=C\C=C\CCCCCCCCCC(=O)SCCNC(=O)CCNC(=O)[C@H](O)C(C)(C)COP(=O)([O-])OP(=O)([O-])OC[C@H]1O[C@@H](N2C=NC3=C2N=CN=C3N)[C@H](O)[C@@H]1OP(=O)([O-])[O-]
- H2O (WATER; mnx:WATER), H2O, charge 0, SMILES [H]O[H]

The same reaction in each source database:
- Rhea 46056: (11E)-octadecenoyl-CoA + 2 Fe(II)-[cytochrome b5] + O2 + 2 H(+) = (11E,13Z)-octadecadienoyl-CoA + 2 Fe(III)-[cytochrome b5] + 2 H2O
